N-Acetyldemethylphosphinothricin tripeptide (cpd17936) in ModelSEED biochemistry

formula C12H20N3O7P, charge -2; SMILES CC(=O)N[C@@H](CC[PH](=O)[O-])C(=O)N[C@@H](C)C(=O)N[C@@H](C)C(=O)[O-]; InChIKey UIFMNMVSZSUBTD-ZKWXMUAHSA-L

KEGG C17950

Formed in:
- H2O + 3 ATP + 2 L-Alanine + N-Adpt <=> 3 PPi + 3 AMP + 3 H+ + N-Acetyldemethylphosphinothricin tripeptide (rxn13979)
Consumed in:
- S-Adenosyl-L-methionine + e- + Methylcobalamin + N-Acetyldemethylphosphinothricin tripeptide <=> L-Methionine + Vitamin B12r + 5'-Deoxyadenosine + N-Acetylbialaphos (rxn14352)